COL9 regulon
Arabidopsis thaliana, ATRM (Arabidopsis Transcriptional Regulatory Map)

Regulator gene: AT3G07650, CONSTANS-like 9

Repressed targets (2):
- FT (AT1G65480), PEBP (phosphatidylethanolamine-binding protein) family protein: PMID 16115071
- CO (AT5G15840), B-box type zinc finger protein with CCT domain-containing protein: PMID 16115071
